Reaction: pool <-> Apaf-1 (SABIO-RK)

Homo sapiens: enzyme, APAF1 (O14727). Source: Mathematical modeling identifies inhibitors of apoptosis as mediators of positive feedback and bistability (PMID 16978046).
  - pool => Apaf-1